Reaction: Tb3+ + PEP carboxykinase <-> Enzyme-ligand complex (SABIO-RK)

Escherichia coli: phosphoenolpyruvate carboxykinase (ATP) (EC 4.1.1.49), pckA (P22259). Source: Allosteric control by calcium and mechanism of desensitization of phosphoenolpyruvate carboxykinase of Escherichia coli (PMID 6986370).
  Tb3+ + PEP carboxykinase => Enzyme-ligand complex